RHEA:57992: protopanaxadiol-type ginsenoside 3-O-glucosyltransferase

Enzyme classification: EC 2.4.1.364, protopanaxadiol-type ginsenoside 3-O-glucosyltransferase
Equation: (20S)-ginsenoside C-K + UDP-alpha-D-glucose = (20S)-ginsenoside F2 + UDP + H(+)
Left side:
- (20S)-ginsenoside C-K [ginsenoside C-K]: CHEBI:77146; formula C36H62O8, charge 0; SMILES CC(C)=CCC[C@](C)(O[C@@H]1O[C@H](CO)[C@@H](O)[C@H](O)[C@H]1O)[C@H]1CC[C@]2(C)[C@@H]1[C@H](O)C[C@@H]1[C@@]3(C)CC[C@H](O)C(C)(C)[C@@H]3CC[C@]12C
- UDP-alpha-D-glucose [UDP-α-D-glucose(2−)]: CHEBI:58885; formula C15H22N2O17P2, charge -2; SMILES O=c1ccn([C@@H]2O[C@H](COP(=O)([O-])OP(=O)([O-])O[C@H]3O[C@H](CO)[C@@H](O)[C@H](O)[C@H]3O)[C@@H](O)[C@H]2O)c(=O)[nH]1
Right side:
- (20S)-ginsenoside F2 [ginsenoside F2]: CHEBI:77145; formula C42H72O13, charge 0; SMILES CC(C)=CCC[C@](C)(O[C@@H]1O[C@H](CO)[C@@H](O)[C@H](O)[C@H]1O)[C@H]1CC[C@]2(C)[C@@H]1[C@H](O)C[C@@H]1[C@@]3(C)CC[C@H](O[C@@H]4O[C@H](CO)[C@@H](O)[C@H](O)[C@H]4O)C(C)(C)[C@@H]3CC[C@]12C
- UDP [UDP(3−)]: CHEBI:58223; formula C9H11N2O12P2, charge -3; SMILES O=c1ccn([C@@H]2O[C@H](COP(=O)([O-])OP(=O)([O-])[O-])[C@@H](O)[C@H]2O)c(=O)[nH]1
- H(+) [hydron]: CHEBI:15378; formula H, charge 1; SMILES [H+]
Reaction SMILES (left to right): [H][C@]12C[C@@H](O)[C@]3([H])[C@@]([H])([C@](C)(CCC=C(C)C)O[C@@H]4O[C@H](CO)[C@@H](O)[C@H](O)[C@H]4O)CC[C@@]3(C)[C@]1(C)CC[C@@]1([H])C(C)(C)[C@@H](O)CC[C@]21C.O=C1C=CN([C@@H]2O[C@H](COP(=O)([O-])OP(=O)([O-])O[C@H]3O[C@H](CO)[C@@H](O)[C@H](O)[C@H]3O)[C@@H](O)[C@H]2O)C(=O)N1>>[H][C@]12C[C@@H](O)[C@]3([H])[C@@]([H])([C@](C)(CCC=C(C)C)O[C@@H]4O[C@H](CO)[C@@H](O)[C@H](O)[C@H]4O)CC[C@@]3(C)[C@]1(C)CC[C@@]1([H])C(C)(C)[C@@H](O[C@@H]3O[C@H](CO)[C@@H](O)[C@H](O)[C@H]3O)CC[C@]21C.O=C1C=CN([C@@H]2O[C@H](COP(=O)([O-])OP(=O)([O-])[O-])[C@@H](O)[C@H]2O)C(=O)N1.[H+]
Status: approved, chemically balanced.
Cross-references: MetaCyc RXN-19696

Enzymes curated in Swiss-Prot (1 proteins, 1 organisms):
- Panax ginseng (Korean ginseng): UGT74AE2, UDP-glucosyltransferase 74AE2 (A0A0A6ZFR4; physiological direction left-to-right; experimental; PMID:25320211)

Literature: PMID:25320211
